Pathway: pyridoxal 5'-phosphate salvage
Organism: Aeromonas salmonicida (strain A449)

Class: Cofactor metabolism

Sub-pathway: pyridoxal 5'-phosphate from pyridoxamine 5'-phosphate
Step 1 of 1: Pyridoxine/pyridoxamine 5'-phosphate oxidase, gene pdxH (ASA_1380), UniProt A4SKR0, EC 1.4.3.5
  pyridoxamine 5'-phosphate + O2 + H2O = pyridoxal 5'-phosphate + H2O2 + NH4(+) [RHEA:15817]
  pyridoxine 5'-phosphate + O2 = pyridoxal 5'-phosphate + H2O2 [RHEA:15149]
  Cofactors: FMN
  Evidence for the pathway: by sequence model

Sub-pathway: pyridoxal 5'-phosphate from pyridoxine 5'-phosphate
Step 1 of 1: Pyridoxine/pyridoxamine 5'-phosphate oxidase, gene pdxH (ASA_1380), UniProt A4SKR0, EC 1.4.3.5
  pyridoxamine 5'-phosphate + O2 + H2O = pyridoxal 5'-phosphate + H2O2 + NH4(+) [RHEA:15817]
  pyridoxine 5'-phosphate + O2 = pyridoxal 5'-phosphate + H2O2 [RHEA:15149]
  Cofactors: FMN
  Function: Catalyzes the oxidation of either pyridoxine 5'-phosphate (PNP) or pyridoxamine 5'-phosphate (PMP) into pyridoxal 5'-phosphate (PLP).
  Evidence for the pathway: by sequence model
